Organism: Homo sapiens

Receptors in cell-cell communication lists:
1. GRM1 (Metabotropic glutamate receptor 1): listed by Cellinker (via LIANA)

Ligand: GRK2
Protein name: G protein-coupled receptor kinase 2